Droxidopa B1-Adrenergic Cardiac Muscle Contraction Action Pathway (SMP0126078, PW127656)

Organism: Homo sapiens
Category: Metabolite Pathway / Drug Action

Summary
Droxidopa is a medication used to treat symptomatic neurogenic orthostatic hypotension (nOH) caused by dopamine beta-hydroxylase deficiency, non-diabetic autonomic neuropathy and primary autonomic failure caused by conditions such as Parkinson's disease. Droxidopa is a precursor of noradrenaline that is used in the treatment of Parkinsonism. Droxidopa is an orally active synthetic precursor of norepinephrine that increases the deficient supply of norepinephrine in patients with NOH, thereby improving orthostatic blood pressure and alleviating associated symptoms of lightheadedness, dizziness, blurred vision, and syncope through the induction of tachycardia (increased heart rate) and hypertension. Through the beta-1 adrenergic receptor, the heart is stimulated by norepinephrine. Droxidopa crosses the blood-brain barrier where it is converted to norepinephrine via decarboxylation by L-aromatic-amino-acid decarboxylase. Norepinephrine is stored in synaptic storage sites where norepinephrine was already being stored. When the neuron is depolarized, this accumulation of norepinephrine is released into the synapse. The norepinephrine activates Beta-1 adrenergic receptor which is coupled to the G-protein signalling cascade. Activation of the receptor activates the cascade which leads to activated protein kinase through activation of adenylate cyclase. Protein kinase activates calcium channels in the membrane, causing the channels to open and allow Ca2+ into the cell. This causes a high concentration of Ca2+ to be present in the cardiomyocyte which activates activates the ryanodine receptor on the sarcoplasmic reticulum. This transports more Ca2+ into the cytosol. The high concentration of Ca2+ binds to troponin to cause cardiac muscle contractions and therefore, an increased heart rate. Some side effects of using droxidopa may include headache, dizziness, nausea, high blood pressure, and fainting.

Proteins
Tropomyosin alpha-1 chain (TPM1, P09493); Tropomyosin beta chain (TPM2, P07951); Beta-1 adrenergic receptor (ADRB1, P08588); cAMP-dependent protein kinase type I-alpha regulatory subunit (PRKAR1A, P10644); Voltage-dependent L-type calcium channel subunit alpha-1C (CACNA1C, Q13936); Voltage-dependent calcium channel subunit alpha-2/delta-2 (CACNA2D2, Q9NY47); Voltage-dependent L-type calcium channel subunit beta-1 (CACNB1, Q02641); Ryanodine receptor 2 (RYR2, Q92736); Synaptic vesicular amine transporter (SLC18A2, Q05940); Sodium-dependent noradrenaline transporter (SLC6A2, P23975); Sodium/calcium exchanger 1 (SLC8A1, P32418); Voltage-dependent P/Q-type calcium channel subunit alpha-1A (CACNA1A, O00555); Voltage-dependent N-type calcium channel subunit alpha-1B (CACNA1B, Q00975); Voltage-dependent T-type calcium channel subunit alpha-1H (CACNA1H, O95180); Voltage-dependent T-type calcium channel subunit alpha-1G (CACNA1G, O43497); Aromatic-L-amino-acid decarboxylase (DDC, P20711); Sarcoplasmic/endoplasmic reticulum calcium ATPase 2 (ATP2A2, P16615); cAMP-dependent protein kinase catalytic subunit alpha (PRKACA, P17612)

Compounds and other labels in the diagram
Activation; Adenosine diphosphate; Adenosine triphosphate; Calcium; Carbon dioxide; Dopamine; Droxidopa; Inhibition; Norepinephrine; Phosphate; Pyridoxal 5'-phosphate; Sodium; Troponin; Water

References
PMID 29126136, PMID 10441323, PMID 10441324, PMID 2844796, PMID 8095030, PMID 8245983, PMID 7905859, PMID 2008212, PMID 7488042, PMID 9655936, PMID 1374913, PMID 11241183